Candidate Homo sapiens genes, from OCR of the figure and alias matching: VLDLR, DGAT1, LPL, FADS1, FABP3, ACSS2, FADS2, ACSL1, GPAM, SCD, EPO, XDH, BTN1A1, FASN, ACACA, ABCA1, THRSP, SREBF2, ABCG2, SREBF1, PPARGC1B, LPIN1, SPHK2, PPARGC1A, OSBP, INSIG1, INSIG2, SCAP, SPTLC1
Candidate Mus musculus genes, from OCR of the figure and alias matching: fa, Vldlr, Tag, Dgat1, Lpl, Fads1, Fabp3, Acss2, Fads2, Acsl1, Gpam, Apo, Epo, Xdh, Btn1a1, Fasn, Acaca, Pd, Abca1, Thrsp, Srebf2, Abcg2, Srebf1, Ppargc1b, Lpin1, Sphk2, Ppargc1a, Osbp, Insig1, Insig2, Scap, Sptlc1

Caption: Networks among genes involved in milk fat synthesis. Networks were developed with Ingenuity Pathway Analysis® (Ingenuity Systems, ) and edited to incorporate results from the present and previous studies in bovine mammary tissue. Red nodes denote positive fold changes and green nodes negative fold changes in expression at 60 relative to -15 d. Red, blue, and green edges denote genes whose transcription is under the control of SREBF1, SREBF2, and PPARG, respectively. Highlighted in orange is the network encompassing PPARG, PPARGC1A, LPIN1, INSIG1, and SCAP which controls expression/function of SREBF proteins. Letters along the edges denote effects on activity (A), expression (E), localization (LO), proteolysis (L), RNA binding (RB), protein-DNA binding (PD), and protein-protein binding (PP). Genes are grouped based on their primary function during milk fat synthesis.
Paper: Gene networks driving bovine milk fat synthesis during the lactation cycle. Massimo Bionaz, et al. BMC Genomics. 2008;9:366-366. PMC2547860, F6
Pathway figure: Networks among genes involved in milk fat synthesis
